GNG3 (guanine nucleotide binding protein (G protein), gamma 3)
Signalling relations curated in SPIKE. Organism: Homo sapiens.

- Member of: G-gamma proteins (family)
- Interacts with: GNAI3 (Y2H) [PMID 17145710]